MNXR121316: reaction in the MetaNetX namespace

Reaction: O-[S-(18-carbamoyl-3,5,7,9,11,13,15,17-octaoxooctadecanoyl)pantetheine-4'-phosphoryl]serine residue + H(+) + NADPH = C9-reduced nonaketamide-[OxyC acyl-carrier protein] + NADP(+)
Mass and charge balanced.
Compounds:
- O-[S-(18-carbamoyl-3,5,7,9,11,13,15,17-octaoxooctadecanoyl)pantetheine-4'-phosphoryl]serine residue (MNXM163535; chebi:133417), C33H44N4O18PS*2, charge -1, SMILES [*]N[C@@H](COP(=O)([O-])OCC(C)(C)[C@@H](O)C(=O)NCCC(=O)NCCSC(=O)CC(=O)CC(=O)CC(=O)CC(=O)CC(=O)CC(=O)CC(=O)CC(=O)CC(N)=O)C([*])=O
- H(+) (MNXM1; mnx:PROTON), H, charge 1, SMILES [H+]
- NADPH (MNXM738702; chebi:57783), C21H26N7O17P3, charge -4, SMILES NC(=O)C1=CN([C@@H]2O[C@H](COP(=O)([O-])OP(=O)([O-])OC[C@H]3O[C@@H](N4C=NC5=C4N=CN=C5N)[C@H](OP(=O)([O-])[O-])[C@@H]3O)[C@@H](O)[C@H]2O)C=CC1
- C9-reduced nonaketamide-[OxyC acyl-carrier protein] (MNXM164655; metacycM:C9-Reduced-Nonaketamide-OxyC), C33H46N4O18PS*2, charge -1, SMILES [*]N[C@@H](COP(=O)([O-])OCC(C)(C)[C@@H](O)C(=O)NCCC(=O)NCCSC(=O)CC(=O)CC(=O)CC(=O)CC(O)CC(=O)CC(=O)CC(=O)CC(=O)CC(N)=O)C([*])=O
- NADP(+) (MNXM5; chebi:58349), C21H25N7O17P3, charge -3, SMILES NC(=O)C1=CC=C[N+]([C@@H]2O[C@H](COP(=O)([O-])OP(=O)([O-])OC[C@H]3O[C@@H](N4C=NC5=C4N=CN=C5N)[C@H](OP(=O)([O-])[O-])[C@@H]3O)[C@@H](O)[C@H]2O)=C1
EC numbers: 1.1.1.M31

The same reaction in each source database:
- MetaCyc RXN-17986: C9-reduced nonaketamide-[OxyC acyl-carrier protein] + NADP+ <= nonaketamide-[OxyC acyl-carrier protein] + NADPH + H+
- ModelSEED rxn47834: NADP + C9-Reduced-Nonaketamide-OxyC = NADPH + H+ + Nonaketamide-OxyC
